Hexosamine extended and salvage pathways
Fueling the fire: emerging role of the hexosamine biosynthetic pathway in cancer. Neha M. Akella, et al. BMC Biol. 2019;17:52. PMC6610925, F3

Hexosamine extended and salvage pathways. The GlcNAc salvage pathway utilizes GlcNAc via NAGK (N-acetylglucosamine kinase) to feed directly into GlcNAc-1P and produce UDP-GlcNAc . UDP-GlcNAc and UDP-GalNAc can be interconverted using GALE (UDP-glucose 4-epimerase/UDP-galactose 4-epimerase). GALE also converts UDP-glucose that comes from a three-step conversion from glucose, making more UDP-GlcNAc and UDP-GalNAc, which are both used for glycosylation in the ER and Golgi. UDP-GlcNAc can make ManNAc-6P through GNE (UDP-GlcNAc 2-epimerase/ManNAc kinase) and produce CMP-sialic acid that is utilized by the Golgi for sialylated glycoconjugation. Fructose-6P also interconverts to ManNac-6P through MPI (mannose phosphate isomerase) to produce GDP-Man (GDP-mannose) and GDP-Fuc (GDP-fucose) that are then used for glycosylation

Possible Homo sapiens genes, matched automatically to the figure's text: MPI, GNE, NAGK, GALE, OGT, OGA
Possible Mus musculus genes, matched automatically to the figure's text: Mpi, Gne, Nagk, Gale, Ogt, Oga
